OptFlux repository model iCAC490: Citrate Cycle (TCA Cycle)|Citrate cycle (TCA cycle)
Organism: Clostridium acetobutylicum ATCC 824
1 reaction and 1 gene.

- ADP + Orthophosphate + Succinyl-CoA -> ATP + CoA + Succinate + 0.43 H+ in the cytoplasm. Succinate:CoA ligase (ADP-forming), encoded by Unassigned.